NUMBL
Organism: Homo sapiens
Identifier: Q9Y6R0
Protein name: Numb-like protein

Regulation collected from pathway and interaction resources:
EGFR (Epidermal growth factor receptor) acts on NUMBL [DOMINO, PhosphoPoint, SPIKE; PMID 16273093]
hsa-miR-122a;hsa-miR-122 targets the mRNA of NUMBL [miRTarBase; PMID 19296470]
Binding partners, no direction known: APP [Cui2007, HPRD, NetPath, SPIKE, Wang; PMID 12011466]; ATXN1 [HPRD, SPIKE; PMID 16713569]; EPS15 [HPRD, LMPID, SPIKE; PMID 9303539, 16713569]; RBFOX1 [Lit-BM-17, SPIKE; PMID 16713569]; TAB2 [HINT, HPRD, InnateDB, Lit-BM-17; PMID 18299187, 21988832]; YWHAG [HINT, HPRD; PMID 15324660, 33961781, 35271311, 36931259]

Intercellular roles and location: intracellular
NetPath pathways: Notch; Tumor necrosis factor (TNF) alpha
SignaLink pathways: Notch